Reactions and enzymes of one metabolic pathway
- ferredoxin-NADP+ reductase (EC 1.18.1.2) [Escherichia coli K-12 fpr; Arabidopsis thaliana LFNR1, LFNR2, RFNR1, RFNR2; Bacillus subtilis subsp. subtilis str. 168 ycgT, yumC]; ferredoxin-NAD+ reductase (EC 1.18.1.3) [Escherichia coli K-12 hcaD]; adrenodoxin-NADP+ reductase (EC 1.18.1.6) [Homo sapiens FDXR; Mus musculus Fdxr; Saccharomyces cerevisiae S288C ARH1; Arabidopsis thaliana MFDR]: 2 reduced ferredoxin + NADP+ + H+ = 2 oxidized ferredoxin + NADPH
   note: natural substrates
   ids: KEGG R01195; MetaCyc 1.18.1.2-RXN; SABIO-RK 1432; BRENDA BR29163
- plastoquinol-plastocyanin reductase (EC 7.1.1.6) [Arabidopsis thaliana petC]: plastoquinol + 2 oxidized plastocyanin + 2 H+[side 1] = plastoquinone + 2 reduced plastocyanin + 4 H+[side 2]
   note: The reaction catalyzed by |FRAME: EC-7.1.1.6| is achieved by the Q-cycle. The Q-cycle can be divided into two halves.  In the first half, a molecule of |FRAME: Plastoquinols plastoquinol| transfers its electrons via bifurcation to two acceptors: the first electron is transferred to |FRAME: Plastocyanin-Reduced|, releasing a proton to the thylakoid lumen and forming a radical |FRAME: Semiplastoquinones semiplastoquinone|. The semiquinone radical donates the second electron to cytochrome b6, where it is transferred to a different |FRAME: PLASTOQUINONE plastoquinone| molecule, forming another |FRAME: Semiplastoquinones "semiplastoquinone radical"|. This sequence of events can be summarized by the following reaction:  |FRAME: RXN-22952|  In the second half of the cycle, another |FRAME: Plastoquinols plastoquinol| is processed in a similar manner. It too transfers its electrons via bifurcation to |FRAME: Plastocyanin-Reduced|, releasing a second proton to the thylakoid lumen and forming a radical |FRAME: Semiplastoquinones semiplastoquinone|. This radical transfers the second electron to cytochrome b6. However, at this point the second cycle differs from the first one, since the second electron reaches the semiquinone that formed during the first half cycle, resulting in its reduction to |FRAME: Plastoquinols plastoquinol|in a reaction that extracts two protons from the cytoplasmic side of the thylakoid membrane. This half cycle could be summarized as follows:  |FRAME: TRANS-RXN-509|; natural substrates, generic
   ids: KEGG R03817,R08409; MetaCyc PLASTOQUINOL--PLASTOCYANIN-REDUCTASE-RXN; BRENDA BR37057,BS453796
- ferredoxin---quinone oxidoreductase (H+-translocating) (EC 7.1.1.10): 2 reduced ferredoxin [iron-sulfur] cluster + plastoquinone + 6 H+[side 1] = 2 oxidized ferredoxin [iron-sulfur] cluster + plastoquinol + 7 H+[side 2]
   note: natural substrates, generic, protein
   ids: MetaCyc RXN-22408; BRENDA BR53260
- cytochrome-c oxidase (EC 7.1.1.9) [Homo sapiens MT-CO1, MT-CO2, MT-CO3; Mus musculus Mtco1, Mt-co2, mt-Co3; Saccharomyces cerevisiae S288C COX1, COX2, COX3; Arabidopsis thaliana COX1, COX2, COX3; Bacillus subtilis subsp. subtilis str. 168 ctaD, ctaC, ctaE, ctaF]: reduced plastocyanin + dioxygen + H+ = H+ + oxidized plastocyanin + H2O
   note: natural substrates, generic
   ids: MetaCyc RXN1YI0-22
Gene names in square brackets are Swiss-Prot proteins with that EC number.

Pathway: NADPH to cytochrome c oxidase via plastocyanin (MetaCyc pathway; reactions matched in BKMS-react)